Methane metabolism and Non enzymatic in Kluyveromyces lactis NRRL Y-1140
Subsystem of OptFlux repository model iOD907, a genome-scale metabolic model of Kluyveromyces lactis NRRL Y-1140. It holds 1 reaction.

1. R09093 C3 (Tetrahydrofolate+Formaldehyde=>5,10-Methylenetetrahydrofolate+H2O) (01786)
   C00067 Formaldehyde + C00101 Tetrahydrofolate => C00143 5,10-Methylenetetrahydrofolate + C00001 H2O  (cytoplasmic)
   KEGG R09093